Melatonin biosynthesis in Bos taurus (Bovine)

Class: Aromatic compound metabolism

Sub-pathway: melatonin from serotonin
Step 1 of 2: Serotonin N-acetyltransferase, gene AANAT, UniProt O02785, EC 2.3.1.87
  a 2-arylethylamine + acetyl-CoA = an N-acetyl-2-arylethylamine + CoA + H(+) [RHEA:20497] PMID:10036306
  tryptamine + acetyl-CoA = N-acetyltryptamine + CoA + H(+) [RHEA:66196] PMID:10036306
  serotonin + acetyl-CoA = N-acetylserotonin + CoA + H(+) [RHEA:25217]
  2-phenylethylamine + acetyl-CoA = N-(2-phenylethyl)acetamide + CoA + H(+) [RHEA:66148]
  tyramine + acetyl-CoA = N-acetyltyramine + CoA + H(+) [RHEA:66136]
  Location: Cytoplasm
  Function: Catalyzes the N-acetylation of serotonin to N-acetylserotonin, the penultimate step in melatonin biosynthesis (PubMed:10036306). It is the key regulatory enzyme controlling the circadian rhythm of melatonin production in the pineal gland. In addition to serotonin, AANAT acetylates several other arylalkylamines, including tryptamine, 2-phenylethylamine, and tyramine (By similarity).
Step 1 of 2: Acetylserotonin O-methyltransferase, gene ASMT, UniProt P10950, EC 2.1.1.4
  N-acetylserotonin + S-adenosyl-L-methionine => melatonin + S-adenosyl-L-homocysteine + H(+) [RHEA:15573]
  Function: Catalyzes the transfer of a methyl group onto N-acetylserotonin, producing melatonin (N-acetyl-5-methoxytryptamine).
  Evidence for the pathway: by similarity
